(E,3R)-2-(3-hydroxybutenyl)-thiohydroximate-O-sulfate (cpd35141) in ModelSEED biochemistry

formula C5H7NO5S2, charge -2, mass 226.242; SMILES C=C[C@H](O)CC(=S)[N-]OS(=O)(=O)[O-]; InChIKey XAKWVHXBXIFGOO-BYPYZUCNSA-L

Synonyms: (Z,3R)-2-(3-hydroxybutenyl)-thiohydroximate-O-sulfate; (Z)-(2R)-2-hydroxy-3-butenyl-N-(sulfonatooxy)methanimidothioate

MetaCyc CPD-19498; ChEBI 183097

Formed in:
- H2O + (R)-2-hydroxy-but3-enyl-glucosinolate <=> D-Glucose + H+ + (E,3R)-2-(3-hydroxybutenyl)-thiohydroximate-O-sulfate (rxn43584)
Consumed in:
- (E,3R)-2-(3-hydroxybutenyl)-thiohydroximate-O-sulfate => Sulfate + (3R)-3-hydroxy-3-(thiiran-2-yl)propanenitrile (rxn56684)
- (E,3R)-2-(3-hydroxybutenyl)-thiohydroximate-O-sulfate => Sulfate + H+ + Goitrin (rxn56690)